Central metabolic network for heterotrophic growth on glucose
Different Biochemical Mechanisms Ensure Network-Wide Balancing of Reducing Equivalents in Microbial Metabolism  . Tobias Fuhrer, et al. J Bacteriol. 2009 Apr;191(7):2112-2121. PMC2655529, F1

(A) Central metabolic network for heterotrophic growth on glucose. Experimentally investigated reactions that are potentially relevant for NADPH metabolism are indicated by white boxes. (B) Possible NADPH-balancing mechanisms with particular examples. Abbreviations: G6PDH, glucose-6P dehydrogenase; 6PGDH, 6P-gluconate dehydrogenase; GAPDH, glyceraldehyde-3P dehydrogenase; PEP, phosphoenolpyruvate; MAE, malic enzyme; MDH, malate dehydrogenase; acetyl-CoA, acetyl coenzyme A; ICTDH, isocitrate dehydrogenase; and EMP pathway, Emden-Meyerhof-Parnas pathway.

Text mining of the figure suggests these Homo sapiens genes: GAPDH, MAEA, PAEP
